Regulation of sterol regulatory element-binding protein (SREBP, pink)
Regulation of Osteoclast Differentiation and Activity by Lipid Metabolism. Haemin Kim, et al. Cells. 2021 Jan;10(1):89. PMC7825801, F1

The regulation of sterol regulatory element-binding protein (SREBP, pink). SCAP (SREBP-cleavage-activating protein, blue) functions as a sensor for sterol. In the presence of high lipid/cholesterol/oxycholesterol, Insigs (Insulin-gene induced proteins, light green) are tightly attached to a SCAP and SREBP complex that remains in the endoplasmic reticulum (ER). Under low lipid/cholesterol/oxycholesterol conditions, Insigs are ubiquitinated and degraded, leading to the release of the SCAP and SREBP complex. The SCAP and SREBP complex is transported from the ER to the Golgi apparatus and is sequentially processed by cleavage by site-1 protease (S1P, purple) and site-2 protease (S2P, brown). The nuclear domain of SREBPs (N-SREBPs) are moved to the nucleus. Homodimers of N-SREBPs bind to SREs (sterol regulatory elements) in the promoter regions of genes encoding lipid pathway genes and other target genes.
